Regulated operon: menA
Organism: Bacillus subtilis 168
Source: DBTBS 4.1

Genes
Genes Synonyms Direction Genome position Function COG ID
menA ipa-6d - 3950726..3951661 COG1575H

Operon evidence: Genome analysis
Reference: Presecan E, et al. (1997)

Promoters

No Data

Terminator

Terminator sequence Absolute position Position from stop codon Free energy [kcal/mol] Downstream of
AAAAAGACCGCTCGTTTCATGCGGTCTTTTTTTGTTACAAT
     >>>>>>         <<<<<<
3950698..3950718
8..28
-11.2
menA
